# Carbamoyl-phosphate synthase arginine-specific
Organism: Saccharomyces cerevisiae S288C
Complex Portal accession: CPX-579
Also called: carbamoyl-phosphate synthase (glutamine-hydrolysing); carbamoyl-phosphate synthetase (glutamine-hydrolysing); carbamoylphosphate synthetase II; carbamyl phosphate synthetase (glutamine); glutamine-dependent carbamyl phosphate synthetase; GD-CPSase; glutamine-dependent carbamoyl-phosphate synthase; carbamoyl phosphate synthetase; CPS; CPS-A; carbon-dioxide::L-glutamine amido-ligase (ADP-forming, carbamate-phosphorylating); CPSase A; arginine pathway carbamoylphosphate synthase; carbamoyl-phosphate synthase arginine-specific; hydrogen-carbonate:L-glutamine amido-ligase (ADP-forming, carbamate-phosphorylating); CARA-CARB complex
Assembly: Heterodimer

Carbamoyl-phosphate synthase is a heterodimer consisting in the CPA1 and CPA2 subunits. CPS catalyzes the formation of carbamoyl phosphate from the ammonia moiety of glutamine, carbonate, and phosphate donated by ATP, as the first step in biosynthetic pathway leading to formation of arginine and/or urea. The small subunit (glutamine amidotransferase) binds and cleaves glutamine and the large subunit (synthetase) accepts the ammonia moiety cleaved from glutamine, binds all of the remaining substrates, and carries out all of the other catalytic events.

Properties: MW =140, 000 (7.9S) (estimated by sucrose gradient centrifugation); MW = 175, 000 (by gel filtration). CPA1 subunit is 45 kDa and MW= 36, 000 (by gel filtration). CPA2 subunit is 124 kDa and MW= 130, 000 (by gel filtration) . The apparent Michaelis constant at pH 7.5 is 1.25 mM for glutamine.

Gene Ontology: carbamoyl-phosphate synthase (glutamine-hydrolyzing) activity (GO:0004088); carbamoyl-phosphate synthase complex (GO:0005951); pyrimidine nucleotide biosynthetic process (GO:0006221); arginine biosynthetic process (GO:0006526); ATP binding (GO:0005524); cytoplasm (GO:0005737)

Components:
CPA2 (Carbamoyl phosphate synthase arginine-specific large chain, UniProt P03965), 1 copy
CPA1 (Carbamoyl phosphate synthase arginine-specific small chain, UniProt P07258), 1 copy

EC: 6.3.5.5
Evidence: physical interaction evidence used in manual assertion (ECO:0000353); intact:EBI-811850
References: PMID 8626695, PMID 206535